Organism: Rhodococcus opacus (strain B4)

Sub-pathway: D-glyceraldehyde 3-phosphate and glycerone phosphate from D-glucose
Step 2 of 4: Glucose-6-phosphate isomerase, gene pgi (ROP_56360), UniProt C1AWW0, EC 5.3.1.9
  alpha-D-glucose 6-phosphate = beta-D-fructose 6-phosphate [RHEA:11816]
  Location: Cytoplasm
  Evidence for the pathway: by sequence model

Sub-pathway: pyruvate from D-glyceraldehyde 3-phosphate
Step 2 of 5: Phosphoglycerate kinase, gene pgk (ROP_69590), UniProt C1B4L7, EC 2.7.2.3
  (2R)-3-phosphoglycerate + ATP = (2R)-3-phospho-glyceroyl phosphate + ADP [RHEA:14801]
  Location: Cytoplasm
  Evidence for the pathway: by sequence model
Step 3 of 5: 2,3-bisphosphoglycerate-dependent phosphoglycerate mutase, gene gpmA (ROP_17420), UniProt C1AZ61, EC 5.4.2.11
  (2R)-2-phosphoglycerate = (2R)-3-phosphoglycerate [RHEA:15901]
  Function: Catalyzes the interconversion of 2-phosphoglycerate and 3-phosphoglycerate.
  Evidence for the pathway: by sequence model
Step 4 of 5: Enolase, gene eno (ROP_58410), UniProt C1AY93, EC 4.2.1.11
  (2R)-2-phosphoglycerate = phosphoenolpyruvate + H2O [RHEA:10164]
  Cofactors: Mg(2+)
  Location: Cytoplasm. Secreted. Cell surface
  Evidence for the pathway: by sequence model

Pathway: glycolysis (carbohydrate degradation) in Rhodococcus opacus (strain B4).
